Organism: Homo sapiens
Source: PhosphoSitePlus regulatory sites

Modified sites with a known effect (1):
- S27 phosphorylation: SAESQYLsSVDSFGS | function: activity, induced; protein stabilization | process: transcription, induced | PMID 16687504; 17241283

Protein: FOSB (FosB proto-oncogene, AP-1 transcription factor subunit)
Protein type: DNA-binding; Transcription factor
UniProt: P53539
